Flow chart summarising the cholesterol biosynthetic pathway, together with the structures and sites of action of the Tu 2208 and Ro 48-8071 inhibitors employed in this study
Cholesterol synthesis inhibition distal to squalene upregulates biliary phospholipid secretion and counteracts cholelithiasis in the genetically prone C57L/J mouse. G A Clarke, et al. Gut. 2004 Jan;53(1):136-142. PMC1773942, F1

Flow chart summarising the cholesterol biosynthetic pathway, together with the structures and sites of action of the Tu 2208 and Ro 48-8071 inhibitors employed in this study. Black arrows indicate an irreversible step, broken arrows indicate that one or more intermediate steps have been omitted for clarity. Solid arrows with an overlying open X indicate the site of each inhibitor’s action. Standard symbols are used to indicate reversible steps.

Automatic matches of the figure's words to Mus musculus gene names (unchecked): Hc, tu, Br
